Members of one enzyme class:

- barbiturase. barbiturate + H2O = 3-oxo-3-ureidopropanoate
- dihydropyrimidinase. 5,6-dihydrouracil + H2O = 3-(carbamoylamino)propanoate + H(+)
- dihydroorotase. (S)-dihydroorotate + H2O = N-carbamoyl-L-aspartate + H(+)
- carboxymethylhydantoinase. L-5-carboxymethylhydantoin + H2O = N-carbamoyl-L-aspartate + H(+)
- allantoinase. (S)-allantoin + H2O = allantoate + H(+)
- beta-lactamase. a beta-lactam + H2O = a substituted beta-amino acid
- imidazolonepropionase. 4-imidazolone-5-propanoate + H2O = N-formimidoyl-L-glutamate
- Transferred entry: 3.5.2.6 (beta-lactamase)
- 5-oxoprolinase (ATP-hydrolyzing). 5-oxo-L-proline + ATP + 2 H2O = L-glutamate + ADP + phosphate + H(+)
- creatininase. creatinine + H2O = creatine
- L-lysine-lactamase. L-2-aminohexano-6-lactam + H2O = L-lysine
- 6-aminohexanoate-cyclic-dimer hydrolase. 1,8-diazacyclotetradecane-2,9-dione + H2O = N-(6-aminohexanoyl)-6-aminohexanoate
- 2,5-dioxopiperazine hydrolase. 2,5-dioxopiperazine + H2O = glycylglycine
- N-methylhydantoinase (ATP-hydrolyzing). N-methylhydantoin + ATP + 2 H2O = N-carbamoylsarcosine + ADP + phosphate + 2 H(+)
- cyanuric acid amidohydrolase. cyanurate + H2O = 1-carboxybiuret + H(+)
- maleimide hydrolase. maleimide + H2O = maleamate + H(+)
- hydroxyisourate hydrolase. 5-hydroxyisourate + H2O = 5-hydroxy-2-oxo-4-ureido-2,5-dihydro-1H-imidazole-5-carboxylate + H(+)
- enamidase. 1,4,5,6-tetrahydro-6-oxonicotinate + 2 H2O = 2-formylglutarate + NH4(+)
- streptothricin hydrolase. streptothricin F + H2O = streptothricin F acid
- isatin hydrolase. isatin + H2O = isatinate + H(+)

These make up enzyme class EC 3.5.2.-: Hydrolases > Acting on carbon-nitrogen bonds, other than peptide bonds > In cyclic amides.
